Ceramide (iso-d17:0)

SwissLipids class SLM:000000251.
Abbreviation: Cer(iso-d17:0)
Synonyms: N-acyl-15-methylhexadecasphinganine
Parent class: Ceramide
Formula: C18H36NO3R
SMILES: CC(C)CCCCCCCCCCC[C@@H](O)[C@H](CO)NC([*])=O
ChEBI: CHEBI:70845
Lipid structures in the class: 85
PMIDs: 19372430

Fatty acyl-CoA + 15-methylhexadecasphinganine => H+ + CoA + Ceramide (iso-d17:0) (RHEA:34604), catalysed by hyl-1 (Caenorhabditis elegans), hyl-2 (Caenorhabditis elegans)
Proteins acting on it or on its members in Caenorhabditis elegans: hyl-1 (Ceramide synthase hyl-1), hyl-2 (Ceramide synthase hyl-2)